# LRO1, phospholipid:diacylglycerol acyltransferase (Saccharomyces cerevisiae S288c)

Lipid-related gene in the LIPID MAPS Proteome Database (LMP006989). Gene ID 855742. UniProt P40345.

Synonyms: -
EC Number: 2.3.1.158
Catalytic Activity: Phospholipid + 1,2-diacylglycerol = lysophospholipid + triacylglycerol.
Function: Triacylglycerol formation by an acyl-CoA independent pathway. The enzyme specifically transfers acyl groups from the sn-2 position of a phospholipid to diacylglycerol, thus forming an sn-1-lysophospholipid.
Similarity: Belongs to the AB hydrolase superfamily. Lipase family. {ECO:0000305}.
Subcellular Location: Endoplasmic reticulum membrane {ECO:0000269 PubMed:22446555}; Single-pass membrane protein {ECO:0000269 PubMed:22446555}.
KEGG pathways: Glycerolipid metabolism
BioCyc pathways: phospholipid remodeling (phosphatidylcholine); triacylglycerol biosynthesis
GO function: O-acyltransferase activity (IEA); phospholipid:diacylglycerol acyltransferase activity (IDA)
GO process: ceramide metabolic process (IDA); lipid storage (IDA); triglyceride biosynthetic process (IDA)
GO component: integral component of membrane (IEA); lipid particle (IDA); perinuclear endoplasmic reticulum (IDA)
Domains: Alpha/Beta hydrolase fold; Lecithin:cholesterol/phospholipid:diacylglycerol acyltransferase